Reaction: indole-5,6-quinone-2-carboxylate (MNXM6292) + 2 H2O (WATER) = 5,6-dihydroxyindole-2-carboxylate (MNXM726107) + O2 (MNXM735438)
Not balanced or not checked.

The same reaction in each source database:
- ModelSEED: O2 + 2 H+ + DHICA = 2 H2O + 5,6-Indolequinone-2-carboxylic acid

Names: RXN-11406.c

Source identifiers: ModelSEED rxn21787
MetaNetX MNXR176023
